Pathway figure: Septate junction formation and maintenance in the invertebrate BBB
Paper: Barrier mechanisms in the Drosophila blood-brain barrier. Samantha J. Hindle, et al. Front Neurosci. 2014;8:414. PMC4267209, F3
Text mining of the figure suggests these Drosophila melanogaster genes: pg, Ars, sqh, Chc, sinu, kune, Khc, Atpalpha, Galphao, Galphai, loco, spg, moody

Caption: Septate junction formation and maintenance in the invertebrate BBB. Components of the core septate junction (green) and the associated proteins that maintain BBB integrity (black) were identified from loss of function mutants that led to a porous BBB phenotype. Discs large (Dlg) mutants showed delayed assembly of the core septate junction components, whereas mutants of Gliotactin, and the endocytic proteins Clathrin-heavy chain (Chc) and Shibire, showed a mislocalization of the septate junction core. The Moody GPCR signaling pathway (Moody, Gαo/Gαi, loco) was shown to genetically interact with actin and non-muscle myosin components [actin-rich structures (ARS), Zipper, Spaghetti squash (Sqh)] to maintain septate junction integrity. Kinesin heavy chain (Khc) may regulate septate junction integrity by transporting Neurexin IV as a cargo protein. Loss of septate junction integrity by disrupting the function of wunen, the lipid phosphate phosphatase, suggests a role for bioactive lipids in paracellular barrier function. NL, neural lamella; PG, perineurial glia; SPG, subperineurial glia; CNS, central nervous system; kune (kune-kune).
